Anaplerotic Reactions in Escherichia coli APEC O1
Subsystem of iAPECO1_1312, a genome-scale metabolic model of Escherichia coli APEC O1. It holds 8 reactions and 10 genes.

1. Isocitrate lyase (ICL), EC 4.1.3.1
   Isocitrate → Glyoxylate + Succinate  (cytosol)
   Genes: APECO1_RS22885

2. Malate synthase (MALS), EC 2.3.3.9
   Acetyl-CoA + Glyoxylate + H2O → CoA + H+ + L-Malate  (cytosol)
   Genes: APECO1_RS22880 or APECO1_RS17270

3. Malic enzyme (NAD) (ME1), EC 1.1.1.38, 1.1.1.39
   L-Malate + NAD+ → CO2 + NADH + Pyruvate  (cytosol)
   Genes: APECO1_RS08190

4. Malic enzyme (NADP) (ME2), EC 1.1.1.40
   L-Malate + NADP+ → CO2 + NADPH + Pyruvate  (cytosol)
   Genes: APECO1_RS13780

5. Inorganic diphosphatase (PPA), EC 3.6.1.1
   H2O + Diphosphate → H+ + 2 Phosphate  (cytosol)
   Genes: APECO1_RS15615 or APECO1_RS24560 or APECO1_RS13930

6. Inorganic triphosphatase (PPA2), EC 3.6.1.25
   H2O + Inorganic triphosphate → H+ + Phosphate + Diphosphate  (cytosol)
   Genes: APECO1_RS13930 or APECO1_RS15615

7. Phosphoenolpyruvate carboxylase (PPC), EC 4.1.1.31
   CO2 + H2O + Phosphoenolpyruvate → H+ + Oxaloacetate + Phosphate  (cytosol)
   Genes: APECO1_RS22570

8. Phosphoenolpyruvate carboxykinase (PPCK), EC 4.1.1.49
   ATP + Oxaloacetate → ADP + CO2 + Phosphoenolpyruvate  (cytosol)
   Genes: APECO1_RS19475